ATP + dUDP = ADP + dUTP ( Pyrimidine Nucleotides and Nucleosides metabolism )

Organism: Homo sapiens
Source: INOH (Pathway Commons 12) MI0031379

Steps:

(1) Phosphorylation
Inputs: dUTP + ADP
Outputs: dUDP + ATP
Reversible.
Takes place in: cell
Catalysed by: NME1 | NME2 | NME7 | NME5 | NME6 | NME3 | NME4
Follows, from another pathway: ATP + dUMP = ADP + dUDP ( Pyrimidine Nucleotides and Nucleosides metabolism )

Participating genes (7): NME1, NME2, NME3, NME4, NME5, NME6, NME7